Pathway figure: Metabolic regulation of lung myofibroblast activation
Paper: Recent developments in the pathobiology of lung myofibroblasts. Dingyuan Jiang, et al. Expert Rev Respir Med. ;15(2):239-247. PMC7870526, F2
Text mining of the figure suggests these Homo sapiens genes: F2, HK2, PHGDH, PDK1, GLS, SLC1A5, PSAT1, PSPH, SHMT2
Text mining of the figure suggests these Mus musculus genes: F2, Hk2, Phgdh, Pdk1, Gls, Slc1a5, Psat1, Psph, Shmt2, Hif1a

Caption: Upregulated glycolysis in lung myofibroblasts is mediated by the elevated GLUT1, HK2, PFKFB3, PFK1, LDHα, etc. Augmented glycolysis leads to TCA cycle dysregulation and increased succinate, which stabilizes HIF-1α and thereby promoting myofibroblast differentiation. A glycolysis diverting pathway, the de novo serine/glycine synthesis, is also upregulated in myofibroblasts, which is mediated by ATF4 dependent transactivation of PHGDH, PSAT1, and PSPH. The newly synthesized glycine contributes to collagen translation. Glutaminolysis in myofibroblasts is upregulated by Gls1, which leads to increased α-KG that promotes collagen proline hydroxylation. This modification increases nascent collagen stability. Augmented glutaminolysis also leads to elevated glutamate, which in turn increases de novo proline and glycine synthesis and thereby promoting collagen translation.
